Punctuated evolution of a conserved regulatory network
Punctuated evolution and transitional hybrid network in an ancestral cell cycle of fungi. Edgar M Medina, et al. eLife. 2016;5:e09492. PMC4862756, F9

Evolution can replace components in an essential pathway by proceeding through a hybrid intermediate. Once established, the hybrid network can evolve dramatically and lose previously essential regulators, while sometimes retaining the original network topology. We hypothesize that SBF may have hijacked the cell cycle of a fungal ancestor by binding cis-regulatory DNA sites of E2F and activating expression of G1/S genes, thus promoting cell cycle entry. Cell cycle hijacking in a fungal ancestor was followed by evolution of Whi5 to inhibit SBF and Whi5 was subsequently entrained to upstream cell cycle control through phospho-regulation by old or new cyclin-CDKs to create a hybrid network with parallel pathways. The hybrid network likely provided redundant control of the G1/S regulatory network, which could explain the eventual loss of E2F and its replacement by the SBF pathway in more derived fungi (Dikarya). Interestingly, zoosporic fungi such as Chytrids have hybrid networks and are transitional species because they exhibit animal-like features of the opisthokont ancestor (centrioles, flagella) and fungal-like features (cell wall, hyphal growth). We hypothesize that E2F and SBF also bind and regulate a subset of animal-specific and fungal-specific G1/S genes, which could help explain the preservation of the hybrid network in Chytrids. Ancestral SBF expanded to create an entire family of transcription factors (APSES) that regulate fungal-specific traits such as sporulation, differentiation, morphogenesis, and virulence.DOI: http://dx.doi.org/10.7554/eLife.09492.032
